Relations of Homo sapiens RBM18 in Comparative Toxicogenomics Database, through Pathway Commons
Pathway Commons computed the links between genes from records about chemicals. Many just mean that two genes share a chemical or a treatment in the cited papers.

RBM18 is affected by (-)-demecolcine [PMID 23649840]; 2-methylcholine [PMID 21179406]; CGP 52608 [PMID 28238834]; Copper [PMID 24690739]; Vincristine [PMID 23649840]; aflatoxin B1 [PMID 27153756]; atrazine [PMID 22378314]; benzo[a]pyrene [PMID 27901495]; cisplatin [PMID 19561079]; copper(II) sulfate [PMID 19549813]; cyclosporin A [PMID 25562108]; cylindrospermopsin [PMID 24921660]; dicrotophos [PMID 28302478]; disulfiram [PMID 24690739]; doxorubicin [PMID 29803840]; ethyl methanesulfonate [PMID 23649840]; formaldehyde [PMID 23649840]; hydrogen peroxide [PMID 20044591]; methyl methanesulfonate [PMID 23649840]; methylmercury chloride [PMID 28001369]; ozone [PMID 35430440]; phenobarbital [PMID 19159669]; trichostatin A [PMID 26272509]; valproic acid [PMID 28001369, 29154799].
RBM18 is in a complex with RORA.